Organism: Escherichia coli O139:H28 (strain E24377A / ETEC)

Member: 8-amino-7-oxononanoate synthase, gene bioF (EcE24377A_0839), UniProt A7ZJI5, EC 2.3.1.47
  6-carboxyhexanoyl-[ACP] + L-alanine + H(+) = (8S)-8-amino-7-oxononanoate + holo-[ACP] + CO2 [RHEA:42288]
  Cofactors: pyridoxal 5'-phosphate
  Evidence for the pathway: by sequence model
Member: Pimeloyl-[acyl-carrier protein] methyl ester esterase, gene bioH (EcE24377A_3887), UniProt A7ZSU1, EC 3.1.1.85
  6-carboxyhexanoyl-[ACP] methyl ester + H2O = 6-carboxyhexanoyl-[ACP] + methanol + H(+) [RHEA:42700]
  Location: Cytoplasm
  Evidence for the pathway: by sequence model

Sub-pathway: biotin from 7,8-diaminononanoate
Step 2 of 2: Biotin synthase, gene bioB (EcE24377A_0838), UniProt A7ZJI4, EC 2.8.1.6
  (4R,5S)-dethiobiotin + (sulfur carrier)-SH + 2 reduced [2Fe-2S]-[ferredoxin] + 2 S-adenosyl-L-methionine = (sulfur carrier)-H + biotin + 2 5'-deoxyadenosine + 2 L-methionine + 2 oxidized [2Fe-2S]-[ferredoxin] [RHEA:22060]
  Cofactors: [4Fe-4S] cluster, [2Fe-2S] cluster
  Evidence for the pathway: by sequence model

Pathway: biotin biosynthesis (cofactor biosynthesis) in Escherichia coli O139:H28 (strain E24377A / ETEC).
